Mechanisms by which the gut microbiota influences postoperative insulin resistance
Postoperative insulin resistance and the intestinal microbiota: mechanisms and research advances. Feng Lin, et al. Microbiome Res Rep. 2025;4(3). PMC12540045, F1

Mechanisms by which the gut microbiota influences postoperative insulin resistance. (1) LPS is a potent inflammatory mediator that binds to TLR4, activating the NF-κB signaling pathway and inducing the release of inflammatory cytokines, such as TNF-α and IL-6; (2) SCFAs act via GPCRs, whose activation promotes the secretion of GLP-1 and PYY; (3) BCAAs impair insulin signaling by inhibiting the PI3K/AKT pathway through activation of the mTORC1. mTORC1 activation induces phosphorylation of downstream S6K1; (4) Bile acids enhance insulin sensitivity by activating receptors such as the FXR and TGR5. Indole derivatives regulate host inflammation and metabolic health by activating the AhR. AhR activation alleviates inflammation, improves intestinal barrier function, and may enhance insulin sensitivity by modulating metabolic pathways. LPS: Lipopolysaccharide; TLR4: Toll-like receptor 4; NF-κB: nuclear factor-κB; TNF-α: Tumor necrosis factor-α; IL-6: interleukin-6; SCFA: short-chain fatty acid; GPCR: G protein-coupled receptor; GLP-1: glucagon-like peptide-1; PYY: peptide YY; BCAA: branched-chain amino acid; mTORC1: mammalian target of rapamycin complex 1; PI3K: phosphatidylinositol 3-kinase; protein kinase B; FXR: farnesoid X receptor; TGR5: G protein-coupled receptor 5; AhR: aryl hydrocarbon receptor; PIR: postoperative insulin resistance

Candidate Homo sapiens genes, from OCR of the figure and alias matching: TLR4, IL6, PIR, PYY, AHR
